UBE4B (ubiquitination factor E4B)
Homo sapiens, UbiBrowser, known E3 ligase substrates

E3 family: UBOX

Substrates (5):
- ATXN3 (ataxin 3): Furthermore, UFD2a, a mammalian ubiquitin-chain assembly factor (E4), associated with VCP and induced polyubiquitylation of MJD1; PMID 15152500
- FEZ1 (fasciculation and elongation protein zeta 1): E4B mediated the polyubiquitylation of FEZ1 but did not affect its intracellular stability, suggesting that such modification of FEZ1 is not a signal for its proteolysis; PMID 15466860
- PTTG1 (PTTG1 regulator of sister chromatid separation, securin): We further demonstrate that Ufd2 directly and efficiently ubiquitylates securin in vitro and is required for securin polyubiquitylation in vivo; PMID 15611659
- TP53 (tumor protein p53): PMID 21317885
- UNC45B (unc-45 myosin chaperone B): PMID 15294159
